Pathway figure: Alpha-synuclein inhibits Snx3-retromer retrograde trafficking of the conserved membrane-bound proprotein convertase Kex2 in the secretory pathway of Saccharomyces cerevisiae
Paper: α-synuclein inhibits Snx3-retromer retrograde trafficking of the conserved membrane-bound proprotein convertase Kex2 in the secretory pathway of Saccharomyces cerevisiae. Santhanasabapathy Rajasekaran, et al. Hum Mol Genet. 2022 Mar 1;31(5):705-717. PMC9077270, F8
Text mining of the figure suggests these Homo sapiens genes: VPS35, VPS29, SNX3, PROA

Caption: A model on the inhibition of Snx3-retromer-mediated retrieval of Kex2 from the pre-vacuolar compartment to TGN by α-syn. (A) α-syn binds to PI3P, and this binding inhibits the binding of Snx3-retromer to the endosome surface. The cargo, Kex2, then trafficks by default to the vacuole. (B) In the absence of α-syn, Kex2 (and Ste13) cycle between the pre-vacuolar compartment and the trans-Golgi in a Snx3-retromer dependent manner. α-syn disrupts Snx3-retromer association with PI3P, resulting in the mis-processing of α-factor and concomitant degradation of Kex2 in the vacuole.
